MNXR190611: Adenosylhomocysteinase, mitochondria

Reaction: S-adenosyl-L-homocysteine (MNXM1102167) + H2O (WATER) = adenosine (MNXM1105760) + L-homocysteine (MNXM123)
Mass and charge balanced.
EC numbers: 3.13.2.1 (adenosylhomocysteinase); 3.3.1.1 (Transferred entry: 3.13.2.1)

The same reaction in each source database:
- BiGG ADSHm (Adenosylhomocysteinase, mitochondria): Adenosine + L-Homocysteine = S-Adenosyl-L-homocysteine + H2O H2O
- BiGG AHCi (Adenosylhomocysteinase): Adenosine + L-Homocysteine = S-Adenosyl-L-homocysteine + H2O H2O
- KEGG R00192 (S-adenosyl-L-homocysteine hydrolase): S-Adenosyl-L-homocysteine + H2O <=> Adenosine + L-Homocysteine
- MetaCyc ADENOSYLHOMOCYSTEINASE-RXN: S-adenosyl-L-homocysteine + H2O => L-homocysteine + adenosine
- Rhea 21708: S-adenosyl-L-homocysteine + H2O = L-homocysteine + adenosine
- SABIO-RK 738: H2O + S-Adenosyl-L-homocysteine = Adenosine + L-Homocysteine
- SABIO-RK 8119: Adenosine + Homocysteine = H2O + S-Adenosyl-L-homocysteine
- ModelSEED rxn00141 (S-Adenosyl-L-homocysteine hydrolase; Adenosylhomocysteinase; AdoHcyase; R00192; S-adenosyl-L-homocysteine hydrolase; S-adenosylhomocysteinase; S-adenosylhomocysteine hydrolase (ambiguous); S-adenosylhomocysteine synthase; SAHase; adenosylhomocysteine hydrolase): H2O + S-Adenosyl-homocysteine = Homocysteine + Adenosine
- ModelSEED rxn27683 (S-adenosyl-L-homocysteine hydrolase; ADENOSYLHOMOCYSTEINASE-RXN.m; Adenosylhomocysteinase; AdoHcyase; S-Adenosyl-L-homocysteine hydrolase; S-adenosylhomocysteinase; S-adenosylhomocysteine hydrolase (ambiguous); S-adenosylhomocysteine synthase; SAHase; adenosylhomocysteine hydrolase): H2O + S-Adenosyl-homocysteine = Homocysteine + Adenosine
- ModelSEED rxn30600 (ADENOSYLHOMOCYSTEINASE-RXN; Adenosylhomocysteinase; AdoHcyase; S-Adenosyl-L-homocysteine hydrolase; S-adenosyl-L-homocysteine hydrolase; S-adenosylhomocysteinase; S-adenosylhomocysteine hydrolase (ambiguous); S-adenosylhomocysteine synthase; SAHase; adenosylhomocysteine hydrolase; reac_154): H2O + S-Adenosyl-homocysteine = Homocysteine + Adenosine
- ModelSEED rxn33400 (Adenosylhomocysteinase; AdoHcyase; S-Adenosyl-L-homocysteine hydrolase; S-adenosyl-L-homocysteine hydrolase; S-adenosylhomocysteinase; S-adenosylhomocysteine hydrolase (ambiguous); S-adenosylhomocysteine synthase; SAHase; adenosylhomocysteine hydrolase; rxn150_v): H2O + S-Adenosyl-homocysteine = Homocysteine + Adenosine
- ModelSEED rxn33978 (S-Adenylhomocysteine Hydrolase; JM_Cre_348): H2O + S-Adenosyl-homocysteine = Adenosine + Homocysteine
- VMH AHC: Water + S-Adenosyl-L-homocysteine => Adenosine + L-homocysteine
